# glycerol 1,2-cyclic phosphate 2-glycerophosphohydrolase
KEGG reaction R02648

Equation:
Glycerol 1,2-cyclic phosphate + H2O <=> DL-Glycerol 1-phosphate

Compounds:
H2O (C00001, H2O)
DL-Glycerol 1-phosphate (C03189, C3H9O6P)
Glycerol 1,2-cyclic phosphate (C03947, C3H7O5P)

Substrate-product pairs:
DL-Glycerol 1-phosphate / Glycerol 1,2-cyclic phosphate (RC00763)

Enzymes:
glycerol-1,2-cyclic-phosphate 2-phosphodiesterase (EC 3.1.4.42)

Cross-references:
RHEA: 16496
